Pathway figure: Sedentary Plant-Parasitic Nematodes Alter Auxin Homeostasis via Multiple Strategies
Paper: Sedentary Plant-Parasitic Nematodes Alter Auxin Homeostasis via Multiple Strategies. Matthijs Oosterbeek, et al. Front Plant Sci. 2021;12:668548. PMC8193132, F4

Caption: Simplified mechanism of auxin perception through the TIR1-AFB signalling cascade leading to the activation of primary auxin response genes. Transcription of auxin response genes is repressed by the Aux/IAA and ARP proteins (top). The presence of the auxins PAA, IAA, and 4-Cl-IAA degrade Aux/IAA and allow for gene transcription by ARF (bottom). The effect of the auxin IBA on transcription by ARF is mediated via conversion into IAA and the auxin IPA does not significantly activate the signalling pathway. Members of three primary response gene families can be activated by this system, of which various members are differentially regulated in feeding sites of cyst and root-knot nematodes (indicated in purple) (). There is partial overlap between the genes that can be activated by PAA and those that are activated by IAA. On the other hand, it is unknown which primary response genes 4-Cl-IAA can activate.
